iY75_1357: Translation
Organism: Escherichia coli str. K-12 substr. W3110
1 reaction and 1 gene.

reaction | equation | compartment | EC | gene rule | PMID
PSUDS: Pseudouridylate synthase | 2 H+ + Alpha-D-Ribose 5-phosphate + Uracil => H2O + Pseudouridine 5 phosphate C9H11N2O9P | cytosol | - | rluD | -